An enzyme

## Reaction
* N4-acetylcytidine + H2O = cytidine + acetate

## Reactions in KEGG
* N4-Acetylcytidine + H2O <=> Cytidine + Acetate (R12635)

## Substrates
* N4-acetylcytidine; H2O

## Products
* cytidine; acetate

This enzyme is N4-acetylcytidine amidohydrolase.
EC 3.5.1.135
Class: Hydrolases > Acting on carbon-nitrogen bonds, other than peptide bonds > In linear amides
Systematic name: N4-acetylcytidine amidohydrolase
Also called: yqfB (gene name)

## Comment
* The enzyme from the bacterium Escherichia coli is one of the smallest known monomeric amidohydrolases (103-amino acids). The enzyme is active towards a wide range of N4-acylcytosines/cytidines, but is by far most active against N4-acetylcytidine.

## Orthologs
* N4-acetylcytidine amidohydrolase (K09900): E. coli yqfB

## History
* EC 3.5.1.135 created 2020

## References
* Shen Y et al. G-matrix Fourier transform NOESY-based protocol for high-quality protein structure determination. J Am Chem Soc 127:9085-99 (2005) PMID:15969587
* Stanislauskiene R et al. YqfB protein from Escherichia coli: an atypical amidohydrolase active towards N(4)-acylcytosine derivatives. Sci Rep 10:788 (2020) PMID:31964920
